Pathway: gluconeogenesis
Organism: Syntrophus aciditrophicus (strain SB)

Class: Carbohydrate biosynthesis

Member: Fructose-1,6-bisphosphatase class 1, gene fbp (SYNAS_18020), UniProt Q2LUC0, EC 3.1.3.11
  beta-D-fructose 1,6-bisphosphate + H2O = beta-D-fructose 6-phosphate + phosphate [RHEA:11064]
  Cofactors: Mg(2+)
  Location: Cytoplasm
  Evidence for the pathway: by sequence model
Member: Glucose-6-phosphate isomerase, gene pgi (SYNAS_07620), UniProt Q2LRD0, EC 5.3.1.9
  alpha-D-glucose 6-phosphate = beta-D-fructose 6-phosphate [RHEA:11816]
  Location: Cytoplasm
  Evidence for the pathway: by sequence model
